# D-Glucose
Organism: Homo sapiens

Receptors in cell-cell communication lists:
IL5RA (Interleukin-5 receptor subunit alpha): listed by MetaLinksDB; metabolite binding; score 800
SLC2A1 (Solute carrier family 2, facilitated glucose transporter member 1): listed by MEBOCOST; metabolite transporter
SLC2A10 (Solute carrier family 2, facilitated glucose transporter member 10): listed by MEBOCOST; metabolite transporter
SLC2A12 (Solute carrier family 2, facilitated glucose transporter member 12): listed by MEBOCOST; metabolite transporter
SLC2A2 (Solute carrier family 2, facilitated glucose transporter member 2): listed by MEBOCOST; metabolite transporter
SLC2A3 (Solute carrier family 2, facilitated glucose transporter member 3): listed by MEBOCOST; metabolite transporter
SLC2A4 (Solute carrier family 2, facilitated glucose transporter member 4): listed by MEBOCOST; metabolite transporter
SLC2A6 (Solute carrier family 2, facilitated glucose transporter member 6): listed by MEBOCOST; metabolite transporter
SLC2A7 (Solute carrier family 2, facilitated glucose transporter member 7): listed by MEBOCOST; metabolite transporter
SLC2A8 (Solute carrier family 2, facilitated glucose transporter member 8): listed by MEBOCOST; metabolite transporter
SLC2A9 (Solute carrier family 2, facilitated glucose transporter member 9): listed by MEBOCOST; metabolite transporter